An enzyme

Reaction
* 4-O-beta-D-mannopyranosyl-D-glucopyranose + phosphate = D-glucose + alpha-D-mannose 1-phosphate

Reactions in KEGG
* 4-O-beta-D-Mannopyranosyl-D-glucopyranose + Orthophosphate <=> D-Glucose + D-Mannose 1-phosphate (R09943)

Substrates
* 4-O-beta-D-mannopyranosyl-D-glucopyranose; phosphate

Products
* D-glucose; alpha-D-mannose 1-phosphate

The enzyme described above: 4-O-beta-D-mannosyl-D-glucose phosphorylase
EC 2.4.1.281
Class: Transferases > Glycosyltransferases > Hexosyltransferases
Systematic name: 4-O-beta-D-mannopyranosyl-D-glucopyranose:phosphate alpha-D-mannosyltransferase
Also called: mannosylglucose phosphorylase

Comment
* This enzyme forms part of a mannan catabolic pathway in the anaerobic bacterium Bacteroides fragilis NCTC 9343.

Orthologs
* 4-O-beta-D-mannosyl-D-glucose phosphorylase (mgp, K16212)

History
* EC 2.4.1.281 created 2012

References
* Senoura T et al. New microbial mannan catabolic pathway that involves a novel mannosylglucose phosphorylase. Biochem Biophys Res Commun 408:701-6 (2011) PMID:21539815
